TRNA-queuosine biosynthesis in Bacillus cereus (strain ZK / E33L)

Class: tRNA modification

Member: S-adenosylmethionine:tRNA ribosyltransferase-isomerase, gene queA (BCE33L4162), UniProt Q634C6, EC 2.4.99.17
  7-aminomethyl-7-carbaguanosine(34) in tRNA + S-adenosyl-L-methionine = epoxyqueuosine(34) in tRNA + adenine + L-methionine + 2 H(+) [RHEA:32155]
  Location: Cytoplasm
  Evidence for the pathway: by sequence model
Member: NADPH-dependent 7-cyano-7-deazaguanine reductase, gene queF (BCE33L1235), UniProt Q63E28, EC 1.7.1.13
  7-aminomethyl-7-carbaguanine + 2 NADP(+) = 7-cyano-7-carbaguanine + 2 NADPH + 3 H(+) [RHEA:13409]
  Location: Cytoplasm
  Function: Catalyzes the NADPH-dependent reduction of 7-cyano-7-deazaguanine (preQ0) to 7-aminomethyl-7-deazaguanine (preQ1).
  Evidence for the pathway: by sequence model
Member: Queuine tRNA-ribosyltransferase, gene tgt (BCE33L4161), UniProt Q634C7, EC 2.4.2.29
  7-aminomethyl-7-carbaguanine + guanosine(34) in tRNA = 7-aminomethyl-7-carbaguanosine(34) in tRNA + guanine [RHEA:24104]
  Cofactors: Zn(2+)
  Evidence for the pathway: by sequence model
